PRR4 (proline rich 4 (lacrimal))
Signalling relations curated in SPIKE. Organism: Homo sapiens.

- Interacts with: MUC7 (Y2H) [PMID 16203048, 17145710]